Wnt signaling at vertebrate neuromuscular junctions
Wnt Signaling in Neuromuscular Junction Development. Kate Koles, et al. Cold Spring Harb Perspect Biol. 2012 Jun;4(6):a008045. PMC3367558, F2

Wnt signaling at vertebrate neuromuscular junctions. (A) Mouse Wnt3 and zebrafish Wnt11r function during prepatterning. Wnt11r signaling through Unplugged/MuSK before innervation leads to aneural AChR clustering and also via a parallel signaling pathway to changes in extracellular matrix modifications (EMMs), possibly via chondroitin sulfate proteoglycans (CSPGs) that eventually influence incoming motor neuron axonal growth cone guidance. Wnt3 signaling leads to the rapid and transient activation of Rac1 and AChR microcluster formation, which (B) in the presence of neural agrin at the time of innervation are stabilized in exact opposition to the presynaptic terminal.

Automatic matches of the figure's words to Homo sapiens gene names (unchecked): WNT3, RAC1, APC, CTNNB1, RHO, PAK1, MUSK
